Pathway figure: Phosphoprotein network analysis of white adipose tissues unveils deregulated pathways in response to high-fat diet
Paper: Phosphoprotein network analysis of white adipose tissues unveils deregulated pathways in response to high-fat diet. Alli Shaik Asfa, et al. Sci Rep. 2016;6:25844. PMC4867603, F4
Text mining of the figure suggests these Homo sapiens genes: PDHA1, BCKDHA, ACLY, ACSS2, ACACA, ABHD5, FASN, MAG, ACSBG1

Caption: Enzymes with decreased phosphorylation upon HFD were mapped onto known lipid metabolic networks as annotated in the KEGG database. Metabolic links with kinases were based on curated literature-based evidences. Enzymes, metabolites and kinases are represented by circles, rectangles and diamonds, respectively. HFD-altered enzymes are shown in blue, kinases are shown in yellow and other associated proteins are shown in gray. Literature-derived regulatory roles have been indicated with asterisk (‘*’).
